piclamilast
Rattus norvegicus, Comparative Toxicogenomics Database, MeSH C087566

Interactions in context:
- piclamilast inhibits the reaction [1,2-Dimethylhydrazine results in increased phosphorylation of AKT1 protein] (PMID 34627785)
- piclamilast inhibits the reaction [1,2-Dimethylhydrazine results in decreased expression of BAX mRNA] (PMID 34627785)
- piclamilast inhibits the reaction [1,2-Dimethylhydrazine results in increased expression of BCL2 mRNA] (PMID 34627785)
- piclamilast inhibits the reaction [1,2-Dimethylhydrazine results in decreased expression of CASP3 mRNA] (PMID 34627785)
- piclamilast inhibits the reaction [1,2-Dimethylhydrazine results in decreased activity of CAT protein] (PMID 34627785)
- piclamilast inhibits the reaction [sephadex results in increased expression of EPX protein] (PMID 10850854)
- piclamilast inhibits the reaction [1,2-Dimethylhydrazine results in increased expression of IL1B protein] (PMID 34627785)
- piclamilast inhibits the reaction [1,2-Dimethylhydrazine results in increased phosphorylation of MTOR protein] (PMID 34627785)
- piclamilast inhibits the reaction [1,2-Dimethylhydrazine results in increased expression of PCNA protein] (PMID 34627785)
- piclamilast inhibits the reaction [1,2-Dimethylhydrazine results in increased phosphorylation of RASGRF1 protein] (PMID 34627785)
- piclamilast inhibits the reaction [1,2-Dimethylhydrazine results in increased expression of RELA protein] (PMID 34627785)
- piclamilast inhibits the reaction [1,2-Dimethylhydrazine results in increased expression of TNF protein] (PMID 34627785)

Effects on cell and tissue processes:
- piclamilast inhibits the reaction [[1,2-Dimethylhydrazine affects cAMP metabolic process] which results in decreased abundance of Cyclic AMP], in Colon, Intracellular Space (PMID 34627785)
- piclamilast inhibits the reaction [[1,2-Dimethylhydrazine results in increased expression of PCNA protein] which results in increased cell population proliferation], in Colon (PMID 34627785)
- piclamilast inhibits the reaction [[1,2-Dimethylhydrazine affects glutathione metabolic process] which results in decreased abundance of Glutathione], in Colon (PMID 34627785)
- piclamilast inhibits the reaction [1,2-Dimethylhydrazine results in decreased glutathione peroxidase activity], in Colon (PMID 34627785)
- piclamilast inhibits the reaction [[1,2-Dimethylhydrazine affects lipid catabolic process] which results in increased abundance of Thiobarbituric Acid Reactive Substances], in Colon (PMID 34627785)
